Transmembrane CLRs involved in antifungal immunity and their intracellular signaling pathways
C-type Lectin Receptors Orchestrate Anti-Fungal Immunity. Sarah E. Hardison, et al. Nat Immunol. ;13(9):817-822. PMC3432564, Figure 2

Transmembrane CLRs involved in antifungal immunity and their intracellular signaling pathways. Dectin-1, Dectin-2 and Mincle induce intracellular signaling via tyrosine (Y)-based activation motifs (immunoreceptor tyrosine-based activation motifs or ITAMs) which recruit and activate Syk-kinase either directly, or indirectly through the FcγR adaptor chain. Signaling through protein-kinase C (PKC)δ, this pathway activates the Card9-Bcl10-Malt1 complex inducing gene transcription and the production of various inflammatory mediators. DC-SIGN and Dectin-1 can signal via the Raf-1 kinase pathway which modulates (dotted line) other signaling pathways, including those induced by the Toll-like receptors (TLR) and the Dectin-1/ Syk pathway. The mannose receptor (MR) can also induce intracellular signaling, but the mechanisms involved are unknown. CLR signaling can collaborate with that of the TLR (red bi-arrow), to synergistically induce or repress the induction of various cytokines and chemokines. CLR can also mediate fungal phagocytosis and induction of anti-microbial effector mechanisms (not shown).

Possible Homo sapiens genes, matched automatically to the figure's text: SYK, MYD88, RAF1, CARD9, MALT1
